Pathway figure: Regulation of NFKB by Ubiquitination
Paper: Regulation of NF-κB by Ubiquitination. Jueqi Chen, et al. Curr Opin Immunol. ;25(1):4-12. PMC3594545, F1
Candidate Homo sapiens genes, from OCR of the figure and alias matching: IL1B, TRAF6, SHARPIN, TAB3, TAB2

Caption: Stimulation of cells with IL-1β leads to the activation of the ubiquitin E3 ligase TRAF6, which catalyzes the synthesis of unanchored K63 polyubiquitin chains that bind to the TAB2 subunit of the TAK1 kinase complex, resulting in TAK1 activation. TAK1 then phosphorylates IKKβ, leading to NF-κB activation. In the TNFα pathway, stimulation of the cells leads to the recruitment of several ubiquitin E3 ligases to the receptor, including TRAF2, TRAF5, cIAP1, cIAP2 and LUBAC (consisting of HOIP, HOIL-1, and Sharpin). These E3s and Ubch5 synthesize ubiquitin chains of different linkages, including K63, K11 and linear (M1). The physiological targets of these ubiquitin chains are still not clear, but it is clear that the ubiquitination events lead to TAK1 and IKK activation. Two bacterial proteins, OspI and NleE, are able to inhibit NF-κB activation by targeting Ubc13 and TAB2/3, respectively.
